TIMM50: innate immunity interactions
Curated in InnateDB. Organism: Homo sapiens.

ADRB2 interacts with TIMM50 (physical association). coimmunoprecipitation, epithelial cell, embryonic kidney cell line, PMID 23798571; affinity chromatography technology, PMID 23798571
RNF2 interacts with TIMM50 (physical association). anti bait coimmunoprecipitation, epithelial cell, prostate gland, PMID 24457600; affinity chromatography technology, PMID 24457600
SUZ12 interacts with TIMM50 (physical association). anti bait coimmunoprecipitation, epithelial cell, prostate gland, PMID 24457600; affinity chromatography technology, PMID 24457600
TIMM50 interacts with GFI1 (physical association). two hybrid, PMID 19506020